anaphase-promoting complex subunit MND2
KEGG ortholog K12781
Symbol: MND2

## Pathways
* Meiosis - yeast (map04113)

## Genes in model organisms
* Saccharomyces cerevisiae (budding yeast): MND2

## References
* Pesin JA and Orr-Weaver TL. Regulation of APC/C activators in mitosis and meiosis. Annu Rev Cell Dev Biol 24:475-99 (2008) doi:10.1146/annurev.cellbio.041408.115949
* Diamond AE et al. The anaphase promoting complex targeting subunit Ama1 links meiotic exit to cytokinesis during sporulation in Saccharomyces cerevisiae. Mol Biol Cell 20:134-45 (2009) doi:10.1091/mbc.E08-06-0615
* Torres MP and Borchers CH. Mitotic phosphorylation of the anaphase-promoting complex inhibitory subunit Mnd2 is necessary for efficient progression through meiosis i. J Biol Chem 282:17351-62 (2007) doi:10.1074/jbc.M610841200
